Relations of Homo sapiens PNPLA7 in Comparative Toxicogenomics Database, through Pathway Commons

PNPLA7 is affected by 17beta-estradiol [PMID 31614463, 32145629]; Aflatoxin B2 alpha [PMID 30157460]; Arsenic [PMID 25304211]; N(alpha)-methyl-L-tryptophan [PMID 31054353]; N-Nitrosopyrrolidine [PMID 32234424]; aflatoxin B1 [PMID 30157460, 32234424, 33354967]; aristolochic acid A [PMID 33212167]; atrazine [PMID 22378314, 25929836]; benzo[a]pyrene [PMID 19770486, 30157460, 32234424]; bisphenol A [PMID 31601247]; butanal [PMID 26079696]; cyclosporin A [PMID 27989131]; diazinon [PMID 22964155]; fulvestrant [PMID 31601247]; iron dichloride [PMID 35984750]; nickel atom [PMID 24768652, 25583101]; paracetamol [PMID 22230336, 29067470, 33387578]; sunitinib [PMID 31533062]; thapsigargin [PMID 22378314]; tris(2-butoxyethyl) phosphate [PMID 29024780]; tunicamycin [PMID 22378314].